formylmethanofuran dehydrogenase
EC 1.2.7.12
Class: Oxidoreductases > Acting on the aldehyde or oxo group of donors > With an iron-sulfur protein as acceptor
Systematic name: formylmethanofuran:ferredoxin oxidoreductase
Also called: formylmethanofuran:acceptor oxidoreductase

## Reaction
* a formylmethanofuran + H2O + 2 oxidized ferredoxin [iron-sulfur] cluster = CO2 + a methanofuran + 2 reduced ferredoxin [iron-sulfur] cluster + 2 H+

## Reactions in KEGG
* Formylmethanofuran + H2O <=> Formate + Methanofuran (R08060)
* Formylmethanofuran + 2 Oxidized ferredoxin + H2O <=> Methanofuran + 2 Reduced ferredoxin + CO2 + 2 H+ (R03015)
* Formylmethanofuran + 2 Oxidized ferredoxin + H2O <=> Methanofuran + 2 Reduced ferredoxin + CO2 + 2 H+ (R11743)

## Substrates
* formylmethanofuran; H2O; oxidized ferredoxin [iron-sulfur] cluster

## Products
* CO2; methanofuran; reduced ferredoxin [iron-sulfur] cluster; H+

## Pathways
* Methane metabolism (map00680)
* Metabolic pathways (map01100)
* Microbial metabolism in diverse environments (map01120)

## Comment
* Contains a molybdopterin cofactor and numerous [4Fe-4S] clusters. In some organisms an additional subunit enables the incorporation of tungsten when molybdenum availability is low. The enzyme catalyses a reversible reaction in methanogenic archaea, and is involved in methanogenesis from CO2 as well as the oxidation of coenzyme M to CO2. The reaction is endergonic, and is driven by coupling with the soluble CoB-CoM heterodisulfide reductase via electron bifurcation.

## Orthologs
* formylmethanofuran dehydrogenase subunit E (fwdE, fmdE, K11261)
* formylmethanofuran dehydrogenase subunit A (fwdA, fmdA, K00200)
* formylmethanofuran dehydrogenase subunit B (fwdB, fmdB, K00201)
* formylmethanofuran dehydrogenase subunit C (fwdC, fmdC, K00202)
* formylmethanofuran dehydrogenase subunit D (fwdD, fmdD, K00203)

## History
* EC 1.2.7.12 created 1992 as EC 1.2.99.5, transferred 2017 to EC 1.2.7.12

## References
* Karrasch M et al. The molybdoenzyme formylmethanofuran dehydrogenase from Methanosarcina barkeri contains a pterin cofactor. Eur J Biochem 194:367-72 (1990) PMID:2125267
* Bertram PA et al. Tungstate can substitute for molybdate in sustaining growth of Methanobacterium thermoautotrophicum. Identification and characterization of a tungsten isoenzyme  of formylmethanofuran dehydrogenase. Arch Microbiol 161:220-8 (1994) PMID:8161283
* Bertram PA et al. Formylmethanofuran dehydrogenases from methanogenic Archaea. Substrate specificity, EPR properties and reversible inactivation by cyanide of the molybdenum or tungsten iron-sulfur proteins. Eur J Biochem 220:477-84 (1994) PMID:8125106
* Vorholt JA and Thauer RK. The active species of 'CO2' utilized by formylmethanofuran dehydrogenase from methanogenic Archaea. Eur J Biochem 248:919-24 (1997) PMID:9342247
* Meuer J et al. Genetic analysis of the archaeon Methanosarcina barkeri Fusaro reveals a central  role for Ech hydrogenase and ferredoxin in methanogenesis and carbon fixation. Proc Natl Acad Sci U S A 99:5632-7 (2002) PMID:11929975
* Kaster AK et al. Coupling of ferredoxin and heterodisulfide reduction via electron bifurcation in  hydrogenotrophic methanogenic archaea. Proc Natl Acad Sci U S A 108:2981-6 (2011) PMID:21262829
* Wagner T et al. The methanogenic CO2 reducing-and-fixing enzyme is bifunctional and contains 46 [4Fe-4S] clusters. Science 354:114-117 (2016) PMID:27846502
